Candidate Homo sapiens genes, from OCR of the figure and alias matching: TLR4, MYD88, PDK1, WNT5A, TRAF6, RHOA

Caption: Inhibition of pathway activity induces microglial cell state transition. After activation of Notch by different factors, its released Notch intracellular structural domain enters the nucleus and thus promotes target genes to regulate microglial cell states. Activated TLR4 binds to MyD88 to induce autophosphorylation of IRAK, which interacts with TRAF6. TRAF6 activates TAK1, which activates the pro-inflammatory pathway IKK/IκB/NF-κB to enhance pro-inflammatory gene transcription, and GPCR/RTK initiates activation of PI3K, which interacts with PDK1 to promote phosphorylation of AKT terminal residues, and activated PI3K/AKT further initiates NF-KB, releasing inflammatory factors. The ROCK pathway is activated, releasing toxic factors such as nitrogen oxides, mediating microglia to behave in a neurotoxic state. Activated JAK induces phosphorylation of STAT family proteins, phosphorylated STAT moves to the nucleus and starts the transcription of target genes, STAT1 and STAT3 induce microglia to exhibit a neurotoxic state and promote pro-inflammatory effects and chemokines. IL: interleukin; IFN: interferon; ROS: reactive oxygen species; LPS: lipopolysaccharide; HSP: Heat Shock Protein; NICD:Notch intracellular domain; CSL: CBF-1, Suppressor of hairless, Lag; PIP2: phosphatidylinositol (4,5) bisphosphate; PDK:3-phosphoinositide-dependent protein kinase; PIP2: phosphatidylinositol (4,5) bisphosphate; PIP3: phosphatidylinositol (3,4,5)-trisphosphate; PDK:3-phosphoinositide-dependent protein kinase; PI3K/AKT: phosphatidylinositol 4,5 bisphosphate 3 kinase/protein kinase B; GPCR: G protein-coupled receptor; RTK: receptor tyrosine kinase; JAK/STAT: janus kinase/signal transducers and activators of transcription; SOCS: suppressor of cytokine signalling; TLR: toll-like receptor; MyD88: myeloid differentiation primary response 88; IRAK: interleukin 1 receptor-associated kinase; TAK1:Transforming growth factor-β (TGF-β)-activated kinase 1; TRAF6:tumor necrosis factor receptor-associated factor-6; IKK: ikappaB kinase; IκB: ikappaB; NF-κB: nuclear factor-κB; FZD: Frizzled receptors; DVL: Dishevelled; Daam1:Dishevelled-associated activator of morphogenesis 1; Rho: ras homology; ROCK: rho-related protein kinase
Paper: Function and Mechanism of Abscisic Acid on Microglia-Induced Neuroinflammation in Parkinson’s Disease. Tingting Han, et al. Int J Mol Sci. 2024 May;25(9). PMC11084589, F2
Pathway figure: Inhibition of pathway activity induces microglial cell state transition
